MNXR129396: amine N-methyltransferase

Reaction: S-adenosyl-L-homocysteine (MNXM1102167) + H(+) (MNXM1) + N-methylaniline (MNXM4736) = (S)-S-adenosyl-L-methionine (MNXM1363766) + aniline (MNXM741)
Mass and charge balanced.
Compounds:
- S-adenosyl-L-homocysteine (MNXM1102167; chebi:57856), C14H20N6O5S, charge 0, SMILES NC1=NC=NC2=C1N=CN2[C@@H]1O[C@H](CSCC[C@H]([NH3+])C(=O)[O-])[C@@H](O)[C@H]1O
- H(+) (MNXM1; mnx:PROTON), H, charge 1, SMILES [H+]
- N-methylaniline (MNXM4736; chebi:15733), C7H9N, charge 0, SMILES CNC1=CC=CC=C1
- (S)-S-adenosyl-L-methionine (MNXM1363766; chebi:142094), C15H23N6O5S, charge 1, SMILES C[S@@+](CC[C@H]([NH3+])C(=O)[O-])C[C@H]1O[C@@H](N2C=NC3=C2N=CN=C3N)[C@H](O)[C@@H]1O
- aniline (MNXM741; chebi:17296), C6H7N, charge 0, SMILES NC1=CC=CC=C1
EC numbers: 2.1.1.49 (amine N-methyltransferase)

The same reaction in each source database:
- SABIO-RK 10052: S-Adenosyl-L-methionine + Aniline = S-Adenosyl-L-homocysteine + N-Methylaniline
